EC 2.4.3.2: beta-D-galactosyl-(1->3)-N-acetyl-beta-D-galactosaminide alpha-2,3-sialyltransferase (BRENDA) (part 2 of 2)

Protein in Sus scrofa: studied in [Rearick 1979, Kim 2016]
Natural substrates and products in Sus scrofa: CMP-N-acetyl-beta-neuraminate + a beta-D-galactosyl-(1->3)-N-acetyl-beta-D-galactosaminyl-R -> CMP + an N-acetyl-alpha-neuraminyl-(2->3)-beta-D-galactosyl-(1->3)-N-acetyl-beta-D-galactosaminyl-R [Rearick 1979]; CMP-N-acetyl-beta-neuraminate + ganglioside GD1a -> CMP + ? [Kim 2016]
Substrates and products in Sus scrofa: asialo-alpha1 acid glycoprotein -> ? [Rearick 1979]; CMP-N-acetyl-beta-neuraminate + agalactofetuin -> ? [Rearick 1979]; CMP-N-acetyl-beta-neuraminate + antifreeze protein -> ? [Rearick 1979]; CMP-N-acetyl-beta-neuraminate + asialofetuin -> ? [Rearick 1979]; CMP-N-acetyl-beta-neuraminate + asialotransferrin -> ? [Rearick 1979]; CMP-N-acetyl-beta-neuraminate + beta-D-galactosyl-(1->3)-N-acetyl-beta-D-galactosaminyl-R -> CMP + N-acetyl-alpha-neuraminyl-(2->3)-beta-D-galactosyl-(1->3)-N-acetyl-beta-D-galactosaminyl-R (100% activity) [Rearick 1979]; CMP-N-acetyl-beta-neuraminate + beta-D-galactosyl-(1->3)-N-acetyl-beta-D-glucosaminyl-beta-D-galactosyl-(1->3)-beta-D-glucosyl-(1->4)-R -> ? (2.9% activity compared to beta-D-galactosyl-(1->3)-N-acetyl-beta-D-galactosaminyl-R) [Rearick 1979]; CMP-N-acetyl-beta-neuraminate + beta-D-galactosyl-(1->3)-N-acetyl-beta-D-glucosaminyl-R -> CMP + N-acetyl-alpha-neuraminyl-(2->3)-beta-D-galactosyl-(1->3)-N-acetyl-beta-D-galactosaminyl-R (1% activity compared to beta-D-galactosyl-(1->3)-N-acetyl-beta-D-galactosaminyl-R) [Rearick 1979]; CMP-N-acetyl-beta-neuraminate + ganglioside GD1a -> ? (very low activity) [Rearick 1979]; CMP-N-acetyl-beta-neuraminate + ganglioside GM1 -> ? [Rearick 1979]; CMP-N-acetyl-beta-neuraminate + ganglioside GM2 -> ? (very low activity) [Rearick 1979]; CMP-N-acetyl-beta-neuraminate + porcine submaxillary asialo-mucin -> ? [Rearick 1979]; no activity with beta-D-galactosyl-(1->6)-N-acetyl-beta-D-galactosaminyl-R, beta-D-galactosyl-(1->4)-N-acetyl-beta-D-glucosyl-R, beta-D-galactosyl-(1->6)-N-acetyl-beta-D-glucosyl-R, beta-D-galactosyl-(1->4)beta-D-glucosyl-R, beta-D-galactosyl-(1->4)-N-acetyl-beta-D-glucosaminyl-beta-D-galactosyl-(1->3)-beta-D-glucosyl-(1->4)-R, D-galactose, and methyl-beta-D-galactopyranoside. Ganglioside GL-4, lactosyl ceramide do not serve as acceptors [Rearick 1979]
Source tissue in Sus scrofa: submandibular gland [Rearick 1979]; LLC-PK1 cell [Kim 2016]
Names used in Sus scrofa: beta-D-galactoside alpha2->3 sialyltransferase [Rearick 1979]; sialyltransferase B [Rearick 1979]

Protein in Gallus gallus: F1NGY0, ST3GAL5 (I6WCK5), ST3GAL1 (Q11200) [Kidani 2016]
Substrates and products in Gallus gallus: CMP-N-acetyl-beta-neuraminate + beta-D-Gal-(1->3)-beta-D-GalNAc -> CMP + alpha-Neu5Ac-(2->3)-beta-D-Gal-(1->3)-beta-D-GalNAc [Kidani 2016]; CMP-N-acetyl-beta-neuraminate + beta-D-Gal-(1->3)-beta-D-GlcNAc -> CMP + alpha-Neu5Ac-(2->3)-beta-D-Gal-(1->3)-beta-D-GlcNAc [Kidani 2016]
Source tissue in Gallus gallus: large intestine [Kidani 2016]; lung [Kidani 2016]; oviduct [Kidani 2016]; oviduct (magnum) [Kidani 2016]; small intestine [Kidani 2016]; spleen [Kidani 2016]; trachea [Kidani 2016]
Cloning in Gallus gallus: expressed in 293FT cells [Kidani 2016]
Names used in Gallus gallus: ST3GAL1 [Kidani 2016]; ST3GAL2 [Kidani 2016]; ST3Gal5 [Kidani 2016]

Protein in Vibrio sp.: 2,3st (A8R0Y0) [Takakura 2007]
Substrates and products in Vibrio sp.: CMP-N-acetyl-beta-neuraminate + ganglioside GD1b -> CMP + ganglioside GT1b (pyridylaminated ganglioside) [Takakura 2007]; CMP-N-acetyl-beta-neuraminate + ganglioside GM1a -> CMP + ganglioside GD1a (pyridylaminated ganglioside) [Takakura 2007]
Metals and ions in Vibrio sp.: NaCl (in presence of 500-700 mM NaCl 2fold increase in activity) [Takakura 2007]
Subunits in Vibrio sp.: x * 43921, MALDI-TOF of truncated enzyme with N-terminal Lys2 to Cys22 deletion [Takakura 2007]
Molecular weight in Vibrio sp.: 43921 Da (MALDI-TOF of truncated enzyme with N-terminal Lys2 to Cys22 deletion) [Takakura 2007]
pH optimum in Vibrio sp.: 5.5 [Takakura 2007]
pH range in Vibrio sp.: 5-9 (pH 5: about 40% of maximal activity, pH 9: about 60% of maximal actzivity) [Takakura 2007]
Temperature optimum in Vibrio sp.: 20 °C [Takakura 2007]
Temperature range in Vibrio sp.: 10-30 °C (10°C: 65% of maximal activity, 30°C: 80% of maximal activity) [Takakura 2007]
Cloning in Vibrio sp.: expression in Escherichia coli, N-terminally truncated form [Takakura 2007]
Purification in Vibrio sp.: recombinant truncated enzyme [Takakura 2007]

Protein in Ciona intestinalis: siat4 (Q702S3) [Lehmann 2008]
Substrates and products in Ciona intestinalis: CMP-N-acetyl-beta-neuraminate + 2-azidoethyl beta-D-Gal-(1->3)-beta-D-GalNAc -> CMP + 2-azidoethyl alpha-Neu5Ac-(2->3)-beta-D-Gal-(1->3)-beta-D-GalNAc [Lehmann 2008]; CMP-N-acetyl-beta-neuraminate + 3-O-[beta-D-Gal-(1->3)-beta-D-GalNAc]-N-acetyl-L-threonine methyl ester -> CMP + 3-O-[alpha-Neu5Ac-(2->3)-beta-D-Gal-(1->3)-beta-D-GalNAc]-N-acetyl-L-threonine methyl ester [Lehmann 2008]; CMP-N-acetyl-beta-neuraminate + ganglioside GM1a -> CMP + ganglioside GD1a [Lehmann 2008]; CMP-N-acetyl-beta-neuraminate + [asialofetuin]-(O-3-(beta-D-Gal-(1->3)-beta-D-GalNAc-(1->)))-L-serine -> CMP + [protein]-(O-3-(alpha-Neu5Ac-(2->3)-beta-D-Gal-(1->3)-beta-D-GalNAc-(1->)))-L-serine [Lehmann 2008]; CMP-N-acetyl-beta-neuraminate + [asialofetuin]-(O-3-(beta-D-Gal-(1->3)-beta-D-GalNAc-(1->)))-L-threonine -> CMP + [protein]-(O-3-(alpha-Neu5Ac-(2->3)-beta-D-Gal-(1->3)-beta-D-GalNAc-(1->)))-L-threonine [Lehmann 2008]
Cloning in Ciona intestinalis: expression in CHO-K1 cells of truncated protein-A-His-tagged enzyme [Lehmann 2008]
Purification in Ciona intestinalis: recombinant enzyme [Lehmann 2008]
Names used in Ciona intestinalis: ST3GAL I/II [Lehmann 2008]

Protein in Takifugu rubripes: st3Gal II (Q50J63) [Lehmann 2008]
Substrates and products in Takifugu rubripes: CMP-N-acetyl-beta-neuraminate + 2-azidoethyl beta-D-Gal-(1->3)-beta-D-GalNAc -> CMP + 2-azidoethyl alpha-Neu5Ac-(2->3)-beta-D-Gal-(1->3)-beta-D-GalNAc [Lehmann 2008]; CMP-N-acetyl-beta-neuraminate + 3-O-[beta-D-Gal-(1->3)-beta-D-GalNAc]-N-acetyl-L-threonine methyl ester -> CMP + 3-O-[alpha-Neu5Ac-(2->3)-beta-D-Gal-(1->3)-beta-D-GalNAc]-N-acetyl-L-threonine methyl ester [Lehmann 2008]; CMP-N-acetyl-beta-neuraminate + ganglioside GM1a -> CMP + ganglioside GD1a [Lehmann 2008]; CMP-N-acetyl-beta-neuraminate + [asialofetuin]-(O-3-(beta-D-Gal-(1->3)-beta-D-GalNAc-(1->)))-L-serine -> CMP + [protein]-(O-3-(alpha-Neu5Ac-(2->3)-beta-D-Gal-(1->3)-beta-D-GalNAc-(1->)))-L-serine [Lehmann 2008]; CMP-N-acetyl-beta-neuraminate + [asialofetuin]-(O-3-(beta-D-Gal-(1->3)-beta-D-GalNAc-(1->)))-L-threonine -> CMP + [protein]-(O-3-(alpha-Neu5Ac-(2->3)-beta-D-Gal-(1->3)-beta-D-GalNAc-(1->)))-L-threonine [Lehmann 2008]
Cloning in Takifugu rubripes: expression in CHO-K1 cells of truncated protein-A-His-tagged enzyme [Lehmann 2008]
Purification in Takifugu rubripes: recombinant enzyme [Lehmann 2008]
Names used in Takifugu rubripes: ST3Gal II [Lehmann 2008]

Protein in Bos taurus / Ovis aries: studied in [Sun 2014]
Substrates and products in Bos taurus / Ovis aries: CMP-N-acetyl-beta-neuraminate + ganglioside GM1a -> CMP + ganglioside GD1a (ganglioside GM1a labeled with boron dipyrromethene difluoride) [Sun 2014]
Source tissue in Bos taurus / Ovis aries: heart [Sun 2014]; kidney [Sun 2014]; liver [Sun 2014]; spleen [Sun 2014]
Names used in Bos taurus / Ovis aries: monosialylganglioside-2,3-sialyltransferase [Sun 2014]; SAT IV [Sun 2014]

Protein in cichlidae: studied in [Freischutz 1994]
Substrates and products in cichlidae: CMP-N-acetyl-beta-neuraminate + ganglioside GM1a -> CMP + ganglioside GD1a (product: i.e. ganglioside GD1a) [Freischutz 1994]
Specific activity in cichlidae: 0.00000186 µmol/min/mg [Freischutz 1994]; 0.0000033 µmol/min/mg [Freischutz 1994]
Source tissue in cichlidae: brain [Freischutz 1994]

Protein in Rattus norvegicus Sprague-Dawley: Sprague-Dawley strain [Yip 1973a]
Substrates and products in Rattus norvegicus Sprague-Dawley: CMP-N-acetyl-beta-neuraminate + ganglioside GM1a -> CMP + ganglioside GD1a (product: i.e. ganglioside GD1a) [Freischutz 1994, Yip 1973a]

Protein in myxoma virus: MST3N (Q9YJT3) [Sujino 2000]
Substrates and products in myxoma virus: CMP-N-acetylneuraminate + beta-D-Gal-(1->3)-beta-D-GalNAc-R -> CMP + alpha-Neu5Ac-(2->3)-beta-D-Gal-(1->3)-beta-D-GalNAc-R (broad substrate specificity, the viral enzyme utilizes disaccharides type I-III and also fucosylated Lewis a and Lewis x) [Sujino 2000]

References:
[Freischutz 1994] Freischutz, B.; Saito, M.; Rahmann, H.; Yu, R.K. Activities of five different sialyltransferases in fish and rat brains (1994), J. Neurochem., 62, 1965-1973.
[Yip 1973a] Yip, M.C.M. The enzymic synthesis of disialoganglioside: rat brain cytidine-5-monophospho-N-acetylneuraminic acid: monosialoganglioside (GM1) sialyltransferase (1973), Biochim. Biophys. Acta, 306, 298-306.
[Sun 2014] Sun, C.Q.; Hubl, U.; Hoefakker, P.; Vasudevamurthy, M.K.; Johnson, K.D. A new assay for determining ganglioside sialyltransferase activities lactosylceramide-2,3-sialyltransferase (SAT I) and monosialylganglioside-2,3-sialyltransferase (SAT IV) (2014), PLoS ONE, 9, e94206.
[Sujino 2000] Sujino, K.; Jackson, R.J.; Chan, N.W.C.; Tsuji, S.; Palcic, M.M. A novel viral alpha2,3-sialyltransferase (v-ST3Gal I) transfer of sialic acid to fucosylated acceptors (2000), Glycobiology, 10, 313-320 .
[Lehmann 2008] Lehmann, F.; Kelm, S.; Dietz, F.; von Itzstein, M.; Tiralongo, J. The evolution of galactose alpha2,3-sialyltransferase Ciona intestinalis ST3GAL I/II and Takifugu rubripes ST3GAL II sialylate Galbeta1,3GalNAc structures on glycoproteins but not glycolipids (2008), Glycoconj. J., 25, 323-334 .
[Takakura 2007] Takakura, Y.; Tsukamoto, H.; Yamamoto, T. Molecular cloning, expression and properties of an alpha/beta-galactoside alpha2,3-sialyltransferase from Vibrio sp. JT-FAJ-16 (2007), J. Biochem., 142, 403-412 .
[Rearick 1979] Rearick, J.I.; Sadler, J.E.; Paulson, J.C.; Hill, R.L. Enzymatic characterization of beta D-galactoside alpha2 leads to 3 sialyltransferase from porcine submaxillary gland (1979), J. Biol. Chem., 254, 4444-4451 .
[Kidani 2016] Kidani, S.; Kaneoka, H.; Okuzaki, Y.; Asai, S.; Kojima, Y.; Nishijima, K.I.; Iijima, S. Analyses of chicken sialyltransferases related to O-glycosylation (2016), J. Biosci. Bioeng., 122, 379-384 .
[Kim 2016] Kim, D.S.; Son, K.Y.; Koo, K.M.; Kim, J.Y.; Alfajaro, M.M.; Park, J.G.; Hosmillo, M.; Soliman, M.; Baek, Y.B.; Cho, E.H.; Lee, J.H.; Kang, M.I.; Goodfellow, I.; Cho, K.O. Porcine sapelovirus uses alpha2,3-linked sialic acid on GD1a ganglioside as a receptor (2016), J. Virol., 90, 4067-4077 .